Relations of Homo sapiens FASTKD1 in Comparative Toxicogenomics Database, through Pathway Commons

FASTKD1 is affected by (-)-epigallocatechin 3-gallate [PMID 22079256]; N(alpha)-methyl-L-tryptophan [PMID 31054353]; Resveratrol [PMID 23557933]; aristolochic acid A [PMID 33212167]; atrazine [PMID 22378314, 29505797]; benzo[a]pyrene diol epoxide I [PMID 19150397]; bisphenol A [PMID 33221593, 36232920]; copper(II) sulfate [PMID 19549813]; cyclosporin A [PMID 20106945]; dicrotophos [PMID 28302478]; doxorubicin [PMID 29803840]; hydrogen peroxide [PMID 20044591]; nickel atom [PMID 23195993]; paracetamol [PMID 21420995]; potassium chromate [PMID 22079256]; quercetin [PMID 21632981]; ribonucleotide; sunitinib [PMID 31533062]; valproic acid [PMID 25979313].